MNXR196340: 1-O-vanilloyl-beta-D-glucose:pelargonidin-3-O-beta-D-glucoside 7-O-beta-D-glucosyltransferase

Reaction: pelargonidin 3-O-beta-D-glucoside + 1-O-(4-hydroxy-3-methoxybenzoyl)-beta-D-glucose = Pelargonidin 3,7-di-O-beta-D-glucoside + vanillate
Mass and charge balanced.
Compounds:
- pelargonidin 3-O-beta-D-glucoside (MNXM1368463; chebi:144778), C21H20O10, charge 0, SMILES [O-]C1=C2C=C(O[C@@H]3O[C@H](CO)[C@@H](O)[C@H](O)[C@H]3O)C(C3=CC=C(O)C=C3)=[O+]C2=CC(O)=C1
- 1-O-(4-hydroxy-3-methoxybenzoyl)-beta-D-glucose (MNXM97184; chebi:71512), C14H18O9, charge 0, SMILES COC1=C(O)C=CC(C(=O)O[C@@H]2O[C@H](CO)[C@@H](O)[C@H](O)[C@H]2O)=C1
- Pelargonidin 3,7-di-O-beta-D-glucoside (MNXM1368869; keggC:C20495), C27H31O15, charge 1, SMILES OC[C@H]1O[C@@H](OC2=CC(O)=C3C=C(O[C@@H]4O[C@H](CO)[C@@H](O)[C@H](O)[C@H]4O)C(C4=CC=C(O)C=C4)=[O+]C3=C2)[C@H](O)[C@@H](O)[C@@H]1O
- vanillate (MNXM982; chebi:16632), C8H7O4, charge -1, SMILES COC1=C(O)C=CC(C(=O)[O-])=C1
EC numbers: 2.4.1.300 (cyanidin 3-O-glucoside 7-O-glucosyltransferase (acyl-glucose))

The same reaction in each source database:
- KEGG R10296 (1-O-vanilloyl-beta-D-glucose:pelargonidin-3-O-beta-D-glucoside 7-O-beta-D-glucosyltransferase): 1-O-Vanilloyl-beta-D-glucose + Pelargonidin 3-O-glucoside <=> Vanillate + Pelargonidin 3,7-di-O-beta-D-glucoside
- MetaCyc RXN-14440 (pelargonidin 3-O-glucoside 7-O-glucosyltransferase): pelargonidin-3-O-beta-D-glucoside + 1-O-vanilloyl-beta-D-glucose => pelargonidin 3,7-di-O-beta-D-glucoside + vanillate + H+
